Relations of Homo sapiens COX18 in Comparative Toxicogenomics Database, through Pathway Commons

COX18 is affected by aflatoxin B1 [PMID 27153756]; all-trans-retinoic acid [PMID 33167477]; benzo[a]pyrene [PMID 27901495]; butanal [PMID 26079696]; copper(II) sulfate [PMID 19549813]; cyclosporin A [PMID 25562108]; doxorubicin [PMID 29803840]; formaldehyde [PMID 23649840]; glycidyl methacrylate [PMID 36641056]; ketoconazole [PMID 36621641]; ozone [PMID 35430440]; paracetamol [PMID 21420995]; phenobarbital [PMID 19159669]; sunitinib [PMID 31533062]; urethane [PMID 28818685]; valproic acid [PMID 23179753, 25979313].